Type: protein
Organism: Homo sapiens

Curated causal relations that act on it:
SRC (Proto-oncogene tyrosine-protein kinase Src) up-regulates the activity of [this protein] by phosphorylation at Tyr174 (LFKEENPyARFENN).
  Evidence (PMID 23678037; Chlorocebus aethiops, COS-7 cell; done): Src induction leads to phosphorylation at PBF residue Y174. Abrogation of this residue results in PM retention and a markedly reduced ability to bind NIS.

Regulated entity: PTTG1IP
Identifier: P53801
Protein name: Pituitary tumor-transforming gene 1 protein-interacting protein